DAPK1 (death associated protein kinase 1)
Homo sapiens, PhosphoSitePlus kinase-substrate dataset

Notation: residue and position, then seven residues on each side, with modifiable residues in lower case

Substrates (14):
- BECN1 (beclin 1): T119 LSRRLkVtGDLFDIM in BH3 (in vivo and in vitro)
- CAMKK2 (calcium/calmodulin dependent protein kinase kinase 2): S511 RREERsLsAPGNLLT (in vivo and in vitro)
- DAPK1 (death associated protein kinase 1): S289 QALSRKAsAVNMEkF (in vitro); S308 ARKKWkQsVRLISLC (in vivo and in vitro)
- GRIN2B (glutamate ionotropic receptor NMDA type subunit 2B): S1303 NKLRRQHsyDtFVDL in NMDAR2_C (in vitro)
- HSF1 (heat shock transcription factor 1): S230 PkYSRQFsLEHVHGS (in vivo and in vitro)
- MCM3 (minichromosome maintenance complex component 3): S160 KtIERRysDLttLVA in MCM_OB (in vivo and in vitro)
- MYL12B (myosin light chain 12B): S20 KRPQRAtsNVFAMFD (in vitro); S20 KRPQRAtsNVFAMFD (in vitro, mouse kinase)
- MYL9 (myosin light chain 9): S20 KRPQRAtsNVFAMFD (in vitro)
- PELI1 (pellino E3 ubiquitin protein ligase 1): S39 GDRGRRKsRFALFKR in Pellino (in vivo and in vitro)
- PIN1 (peptidylprolyl cis/trans isomerase, NIMA-interacting 1): S71 HsQSRRPssWRQEKI in Rotamase (in vivo and in vitro)
- RIGI (RNA sensor RIG-I): S654 IEGNPkLsFLkPGIL in Helicase_C (in vitro); T671 RGktNQNtGMtLPAQ in Helicase_C (in vitro); S764 kEkMMNDsILRLQtW (in vitro); T770 DsILRLQtWDEAVFR (in vitro); S8 MTTEQRRsLQAFQDY in CARD_2 (in vitro); T674 tNQNtGMtLPAQkCI in Helicase_C (in vitro); T667 ILTGRGktNQNtGMt in Helicase_C (in vitro)
- RPL13A (ribosomal protein L13a): S77 PYHFrAPsRIFWRTV in Ribosomal_L13 (in vivo)
- TP53 (tumor protein p53): T18 EPPLsQEtFsDLWkL in P53_TAD (in vitro); S269 GNLLGRNsFEVRVCA in P53 (in vitro); S20 PLsQEtFsDLWkLLP in P53_TAD (in vivo and in vitro)
- TPM1 (tropomyosin 1): S283 HALNDMtsI______ in Tropomyosin (in vivo and in vitro)
